Organism: Homo sapiens
Source: HGNC, mainclass

Members (5):
GRIK1, GRIK2, GRIK3, GRIK4, GRIK5

Category: Glutamate ionotropic receptor kainate type subunits